gem-dimethyl polyketide esters biosynthetic gene cluster (FunBGCs FBGC00523)

Organism: Trichoderma virens Gv29-8
Core enzymes: HR-PKS

Genes, in cluster order
- Tv6-931 (TRIVIDRAFT_149212; XP_013957265.1): polyketide synthase Tv6-931

References: PMID 28679030, doi:10.1002/anie.201705237